# PHGDH
Organism: Homo sapiens

Complexes listed under this subunit:
PHGDH x2 [PDB; PDB:6rj6, PDB:6rj5, PDB:5nzq, PDB:5ofv, PDB:5ofw, PDB:5n6c, PDB:5ofm, PDB:6plg]